Relations of Homo sapiens DCAF5 in Comparative Toxicogenomics Database, through Pathway Commons

DCAF5 is affected by Enterolactone [PMID 19167446]; FR900359 [PMID 37730182]; N(alpha)-methyl-L-tryptophan [PMID 31054353]; all-trans-retinoic acid [PMID 33167477]; atrazine [PMID 22378314]; benzo[a]pyrene [PMID 27901495]; benzo[a]pyrene diol epoxide I [PMID 20018196]; bisphenol A [PMID 25181051, 29275510, 30816183, 31601247, 32528016, 34947998]; butanal [PMID 26079696]; cadmium atom [PMID 35301059]; caffeine [PMID 35688186]; copper(II) sulfate [PMID 19549813]; coumestrol [PMID 19167446]; doxorubicin [PMID 29803840]; ethyl methanesulfonate [PMID 23649840]; fulvestrant [PMID 31601247]; methyl methanesulfonate [PMID 23649840]; methylmercury chloride [PMID 28001369]; ribonucleotide; rifampicin [PMID 24552687]; temozolomide [PMID 31758290]; valproic acid [PMID 19101580, 25979313, 28001369, 29154799].